A compound

## Properties
- Formula: C22H32O7
- Exact mass: 408.2148
- Mol weight: 408.4853

## Classification
- Phytochemical compounds > Terpenoids > Triterpenoids (C30) > Dammarenes

The compound described above: Nigakilactone F
KEGG compound C17031

## Cross-references
- CAS: 28387-43-1
- PubChem: 96023510
- ChEBI: 80873
- NIKKAJI: J34.254H
